CCSAP
Organism: Homo sapiens
Identifier: Q6IQ19
Protein name: Centriole, cilia and spindle-associated protein

Regulation collected from pathway and interaction resources:
- FOXP3 (Forkhead box protein P3) regulates transcription of CCSAP [HTRIdb; PMID 20554955]
- hsa-miR-1-3p targets the mRNA of CCSAP [miRecords; PMID 15685193]

Intercellular roles and location: intracellular